Pathway figure: Synthetic diagram of opposing effects of PPAR gamma and canonical WNT/beta-catenin signaling in cancer
Paper: Thermodynamics in cancers: opposing interactions between PPAR gamma and the canonical WNT/beta-catenin pathway. Yves Lecarpentier, et al. Clin Transl Med. 2017;6:14. PMC5389954, F2
Text mining of the figure suggests these Homo sapiens genes: CTNNB1, GSK3B, MYC, LDHA

Caption: Synthetic diagram of opposing effects of PPAR gamma and canonical WNT/beta-catenin signaling in cancer. Green arrow activation; red arrow inhibition; A-CoA acetyl-CoA, GSK-3beta glycogen synthase kinase-3beta, IC lactate intracellular lactate, EC lactate extracellular lactate, GSK-3beta glycogen synthase kinase-3beta, LDH-A lactico-dehydrogenase-A, MCT-1 monocarboxylate lactate transporter-1, PI3 K-AKT phosphatidylinositol 3-kinase-protein kinase B, PDH pyruvate dehydrogenase, PDK pyruvate dehydrogenase kinase, TCF/LEF T-cell factor/lymphoid enhancer factor, PPAR gamma peroxisome proliferator-activated receptor gamma
